Production of raspberry ketone by redirecting the metabolic flux to the phenylpropanoid pathway in tobacco plants
Production of raspberry ketone by redirecting the metabolic flux to the phenylpropanoid pathway in tobacco plants. Takao Koeduka, et al. Metab Eng Commun. 2021 Dec;13:e00180. PMC8346687, F1

Engineering of raspberry-ketone production in Nicotiana tabacum. Phenylpropanoid pathway that leads to the production of anthocyanins and raspberry-ketone. Overexpression of benzalacetone synthase (BAS) and raspberry ketone/zingerone synthase 1 (RZS1; pink lines) induces the production of high amounts of raspberry ketone and its derivatives in transgenic tobacco. Co-expression of the PAP1 transcription factor (green lines) and RNAi-mediated suppression of chalcone synthase (CHSir; orange lines) increase the levels of raspberry ketone. Dashed lines indicate the putative pathways. Abbreviations: PAL, phenylalanine ammonia-lyase; C4H, cinnamate 4-hydroxylase; 4CL, 4-coumarate-CoA ligase; CHI, chalcone isomerase; F3H, flavonoid 3′-hydroxylase; DFR, dihydroflavonol 4-reductase; ANS, anthocyanidin synthase. (For interpretation of the references to color in this figure legend, the reader is referred to the Web version of this article.)

Automatic matches of the figure's words to Homo sapiens gene names (unchecked): BAS
